Possible Homo sapiens genes, matched automatically to the figure's text: ACACA, ACY1, SLC16A1, MCAT, MCPH1, ATP8A2, BDNF, BDNF-AS

Caption: Ketone bodies in liver-brain axis. Ketone body BHB made by the liver could cross the blood-brain barrier (BBB) and contribute to the brain function. This liver-brain axis is the typical pathway of BHB and acetoacetate (AcAc) from liver and brain. During fasting, fatty acid changes into BHB through acetyl coenzyme-A. BHB and AcAc cross the BBB and enter neurons through an MCT channel. Next, BHB and AcAc contribute to the secretion of BDNF and the improvement of synapse plasticity.,Abbreviations: ATP, adenosine triphosphate; BHB, β-hydroxybutyrate; BDNF, brain-derived neurotrophic factor; CoA, coenzyme A; FFA, free fatty acid; GT, glucose transporter; HMG, 3-hydroxy-3-methylglutaryl; MCT, monocarboxylate transporter; TCA, the citric acid [cycle].
Paper: Role of ketone bodies in diabetes-induced dementia: sirtuins, insulin resistance, synaptic plasticity, mitochondrial dysfunction, and neurotransmitter. Ji Yeon Chung, et al. Nutr Rev. 2022 Apr;80(4):774-785. PMC8907488, F2
Pathway figure: Ketone bodies in diabetes-induced dementia: sirtuins, insulin resistance, synaptic plasticity, mitochondrial dysfunction, and neurotransmitter
